sinapinic acid
Bos taurus, Comparative Toxicogenomics Database, MeSH C073734

Sinapinic acid results in decreased activity of protein:
- LPO (PMID 28594102)
- XDH (PMID 29071757)
